MNXR152076: UDPglucose:methyl-ONN-azoxymethanol beta-D-glucosyltransferase

Reaction: UDP (MNXM1102128) + H(+) (MNXM1) + Cycasin (MNXM736382) = UDP-alpha-D-glucose (MNXM1364019) + methylazoxymethanol (MNXM4669)
Mass and charge balanced.
Compounds:
- UDP (MNXM1102128; chebi:58223), C9H11N2O12P2, charge -3, SMILES O=C1C=CN([C@@H]2O[C@H](COP(=O)([O-])OP(=O)([O-])[O-])[C@@H](O)[C@H]2O)C(=O)N1
- H(+) (MNXM1; mnx:PROTON), H, charge 1, SMILES [H+]
- Cycasin (MNXM736382; keggC:C01418), C8H16N2O7, charge 0, SMILES C/[N+]([O-])=N/CO[C@@H]1O[C@H](CO)[C@@H](O)[C@H](O)[C@H]1O
- UDP-alpha-D-glucose (MNXM1364019; chebi:58885), C15H22N2O17P2, charge -2, SMILES O=C1C=CN([C@@H]2O[C@H](COP(=O)([O-])OP(=O)([O-])O[C@H]3O[C@H](CO)[C@@H](O)[C@H](O)[C@H]3O)[C@@H](O)[C@H]2O)C(=O)N1
- methylazoxymethanol (MNXM4669; chebi:29323), C2H6N2O2, charge 0, SMILES C/[N+]([O-])=N/CO
EC numbers: 2.4.1.171 (methyl-ONN-azoxymethanol beta-D-glucosyltransferase)

The same reaction in each source database:
- KEGG R03547 (UDPglucose:methyl-ONN-azoxymethanol beta-D-glucosyltransferase): UDP-glucose + Methylazoxymethanol <=> UDP + Cycasin
- MetaCyc 2.4.1.171-RXN: UDP-alpha-D-glucose + methylazoxymethanol => UDP + cycasin + H+
- ModelSEED rxn02530 (UDPglucose:methyl-ONN-azoxymethanol beta-D-glucosyltransferase; R03547; UDP-glucose-methylazoxymethanol glucosyltransferase; UDP-glucose:methyl-ONN-azoxymethanol beta-D-glucosyltransferase; cycasin synthase; methyl-ONN-azoxymethanol beta-D-glucosyltransferase; uridine diphosphoglucose-methylazoxymethanol glucosyltransferase): UDP-glucose + CH3-N(O)=N-CH2OH = UDP + Cycasin
- ModelSEED rxn17539 (methyl-ONN-azoxymethanol beta-D-glucosyltransferase; 2.4.1.171-RXN.c; UDP-glucose-methylazoxymethanol glucosyltransferase; UDP-glucose:methyl-ONN-azoxymethanol beta-D-glucosyltransferase; cycasin synthase; uridine diphosphoglucose-methylazoxymethanol glucosyltransferase): CH3-N(O)=N-CH2OH + UDP-GLUCOSE = UDP + Cycasin
